Candidate Homo sapiens genes, from OCR of the figure and alias matching: ERICD, PLAC8, BRCA2, FANCD2, PSEN1

Caption: Metabolic steps in the erinacine biosynthesis pathway involved in the production of erinacines A and C and their shared precursor erinacine P. The scheme was adapted from Doar et al. [13], and steps as described in MetaCyc (https://biocyc.org/pathway?orgid=META&id=PWY-8408 (accessed on 8 May 2025)). Solid blue arrows and black text represent known enzymatic steps; dashed blue arrows represent uncharacterized metabolic steps. Erinacine structures were drawn with Chemical Sketch Tool (https://www.rcsb.org/chemical-sketch (accessed on 8 May 2025))
Paper: Polysorbate 80 Differentially Impacts Erinacine Production Profiles in Submerged Cultures of Hericium. Abigail Veronica Smith, et al. Molecules. 2025 Jul;30(13). PMC12251483, F1
Pathway figure: Metabolic steps in the erinacine biosynthesis pathway involved in the production of erinacines A and C and their shared precursor erinacine P
